# Patellamide D
KEGG compound C15737

[Properties]
- Formula: C38H48N8O6S2
- Exact mass: 776.3138
- Mol weight: 776.97
- Organism: Symbiont of L.patella

[Cross-references]
- CAS: 120853-15-8
- PubChem: 47205063
- ChEBI: 80066
- NIKKAJI: J1.271.242A
